MNXR146914: acyl-CoA:oxygen 2-oxidoreductase

Reaction: trans-2,3-Dehydroacyl-CoA (MNXM728528) + H2O2 (MNXM732620) = Acyl-CoA (MNXM729259) + O2 (MNXM735438)
Not balanced or not checked.
Compounds:
- trans-2,3-Dehydroacyl-CoA (MNXM728528; keggC:C00658), C24H37N7O17P3S*, charge 0, SMILES [*]/C=C/C(=O)SCCNC(=O)CCNC(=O)[C@H](O)C(C)(C)COP(=O)(O)OP(=O)(O)OC[C@H]1O[C@@H](N2C=NC3=C2N=CN=C3N)[C@H](O)[C@@H]1OP(=O)(O)O
- H2O2 (MNXM732620; chebi:16240), H2O2, charge 0, SMILES [H]OO[H]
- Acyl-CoA (MNXM729259; keggC:C00040), C22H35N7O17P3S*, charge 0, SMILES [*]C(=O)SCCNC(=O)CCNC(=O)[C@H](O)C(C)(C)COP(=O)(O)OP(=O)(O)OC[C@H]1O[C@@H](N2C=NC3=C2N=CN=C3N)[C@H](O)[C@@H]1OP(=O)(O)O
- O2 (MNXM735438; chebi:15379), O2, charge 0, SMILES O=O
EC numbers: 1.3.3.6 (acyl-CoA oxidase)

The same reaction in each source database:
- KEGG R00388 (acyl-CoA:oxygen 2-oxidoreductase): Acyl-CoA + Oxygen <=> trans-2,3-Dehydroacyl-CoA + Hydrogen peroxide
